Organism: Escherichia coli K-12 MG1655
Source: RegulonDB 14.5
Location: 1598617-1601241, reverse strand
Promoter sequences: the transcription start is the capital letter

Genes in order:
1. lsrR (b1512): DNA-binding transcriptional repressor LsrR
2. lsrK (b1511): autoinducer-2 kinase

Transcription units:
- lsrK. Weak evidence, PMID 16321939, 31147809.
- lsrR, lsrK, from promoter lsrRp (sigma70), start -16 from lsrR, sequence ccatcacagatataaatgagcaagaactgaacaattgcattaaagatttaaatatgttcaAagtgaagaatgaattatgac; activated by CRP-cyclic-AMP; repressed by LsrR. Strong evidence, PMID 16321939.

Operon: lsrRK
